MIF: innate immunity interactions
Curated in InnateDB. Organism: Homo sapiens.

- MIF physically interacts with COPS5 (physical interaction). anti bait coimmunoprecipitation, PMID 15757663; pull down, PMID 11089976; pull down, PMID 15757663; two hybrid, PMID 15757663